This figure illustrates the differential glucose metabolism in a healthy macrophage and in a COVID-19-activated macrophage
Melatonin Inhibits COVID-19-induced Cytokine Storm by Reversing Aerobic Glycolysis in Immune Cells: A Mechanistic Analysis. Russel J. Reiter, et al. Med Drug Discov. 2020 Jun;6:100044-100044. PMC7211589, F1

This figure illustrates the differential glucose metabolism in a healthy macrophage and in a COVID-19-activated macrophage. In a healthy macrophage, pyruvate, a glucose metabolite, enters the mitochondria where it is enzymatically converted to acetyl-coenzyme A by the enzyme pyruvate dehydrogenase complex (PDC). Acetyl-coenzyme A feeds the tricarboxylic acid cycle (TCA) and supports oxidative phosphorylation (OXPHOS). Additionally, acetyl-coenzyme A is an essential co-factor/substrate for the rate limiting enzyme in melatonin synthesis, arylalkylamine N-acetyltransferase (AANAT). This allows for melatonin to be regularly produced in healthy macrophages; melatonin functions intracellularly and is released into the cellular microenvironment, but not into the blood. In COVID-19-activated mitochondria, via HIF-1α, mTOR, etc., the enzyme pyruvate dehydrogenase kinase (PDK) is strongly upregulated and inhibits PDC (red X). Thus, acetyl-coenzyme A is not synthesized and mitochondrial OXPHOS falters with ATP synthesis occurring in the cytosol via aerobic glycolysis (Warburg effect). Similarly, mitochondrial melatonin production is shut down so the cell is deprived of an essential antioxidant, anti-inflammatory agent and of an immune-enhancer so the elevated synthesis of proinflammatory cytokines goes uncontested and the cytokine storm is a result. 5-HT = serotonin; ASMT = acetylserotonin methyltransferase; CoA = coenzyme A; IMM = inner mitochondrial membrane; HIF-1α = hypoxia inducible factor-1α; mTOR = mammalian target of rapamycin; NAS = N-acetylserotonin; OMM = outer mitochondrial membrane; PPP = pentose phosphate pathway.

Text mining of the figure suggests these Homo sapiens genes: MTOR, PDC, ASMT, AANAT
